MNXR156644: R 3 Hydroxydodecanoic 6 en acid exchange

Reaction: 3 Hydroxydodecanoic 6 en acid [side 1] = 3 Hydroxydodecanoic 6 en acid [side 2]
Mass and charge balanced. Transport between compartments.

The same reaction in each source database:
- BiGG EX_R_3hdd6e_e (R 3 Hydroxydodecanoic 6 en acid exchange): 3 Hydroxydodecanoic 6 en acid [model boundary] = 3 Hydroxydodecanoic 6 en acid [extracellular]
- BiGG RHA121d6tex (R 3 Hydroxy acid transport diffusion C121d6 extracellular to periplasm): 3 Hydroxydodecanoic 6 en acid [extracellular] = 3 Hydroxydodecanoic 6 en acid [periplasm]
- BiGG RHA121d6tpp (R 3 Hydroxy acid transport diffusion C121d6 periplasm): 3 Hydroxydodecanoic 6 en acid [cytosol] = 3 Hydroxydodecanoic 6 en acid [periplasm]
